Relations of Homo sapiens EQTN in Comparative Toxicogenomics Database, through Pathway Commons

EQTN is affected by benzo[a]pyrene [PMID 27901495]; bis(2-ethylhexyl) phthalate [PMID 31163220].